A KEGG ortholog group

Reactions catalysed:
* Phytic acid + ADP <=> 1D-myo-Inositol 1,3,4,5,6-pentakisphosphate + ATP (R05202)

Pathways:
* Inositol phosphate metabolism (map00562)
* Metabolic pathways (map01100)
* Phosphatidylinositol signaling system (map04070)

Modules:
* Inositol phosphate metabolism, Ins(1,3,4)P3 => phytate (M00132)

Functional classification:
* Enzymes > 2. Transferases > 2.7  Transferring phosphorus-containing groups > 2.7.1  Phosphotransferases with an alcohol group as acceptor > 2.7.1.158  this ortholog

The ortholog described above: inositol-pentakisphosphate 2-kinase
KEGG ortholog K10572
Symbol: IPPK
EC: 2.7.1.158

Genes in model organisms:
* Homo sapiens (human): IPPK
* Mus musculus (house mouse): Ippk
* Drosophila melanogaster (fruit fly): Ipk1
* Arabidopsis thaliana (thale cress): AT1G22100, AT1G58643, AT1G58936, AT1G59312, IPK1
* Rattus norvegicus (rat): Ippk
* Danio rerio (zebrafish): ippk
* Oryza sativa japonica (Japanese rice): IPK1

Cross-references:
* GO: 0035299

References:
* Verbsky JW et al. The synthesis of inositol hexakisphosphate. Characterization of human inositol 1,3,4,5,6-pentakisphosphate 2-kinase. J Biol Chem 277:31857-62 (2002) doi:10.1074/jbc.M205682200
